An enzyme

This enzyme is Deleted entry.
EC 2.4.1.51
Class: Transferases > Glycosyltransferases > Hexosyltransferases

## Comment
Deleted entry: UDP-N-acetylglucosamine-glycoprotein N-acetylglucosaminyltransferase. Now listed as EC 2.4.1.101 (alpha-1,3-mannosyl-glycoprotein 2-beta-N-acetylglucosaminyltransferase), EC 2.4.1.143 (alpha-1,6-mannosyl-glycoprotein 2-beta-N-acetylglucosaminyltransferase), EC 2.4.1.144 (beta-1,4-mannosyl-glycoprotein 4-beta-N-acetylglucosaminyltransferase) and EC 2.4.1.145 (alpha-1,3-mannosyl-glycoprotein 4-beta-N-acetylglucosaminyltransferase)

## History
EC 2.4.1.51 created 1972, deleted 1984
